Reaction: Pyruvate + H+ + Deamino-NADH <-> Deamino-NAD+ + D-Lactate (SABIO-RK)

Lactobacillus pentosus: D-lactate dehydrogenase (EC 1.1.1.28), P26298. Source: D- and L-lactic acid dehydrogenases in Lactobacillus plantarum (PMID 13815938).
  - Pyruvate + H+ + Deamino-NADH => Deamino-NAD+ + D-Lactate; rate law Michaelis-Menten; pH 8.5, 25 °C; concentration(unknown compound) 0.002 katal l^-1, concentration(Deamino-NADH) 0.0075 M, concentration(Pyruvate) 0.01 to 0.08 M, Km(Pyruvate) 0.00071 M